Curated chemical-gene interactions, Comparative Toxicogenomics Database
Organism: Danio rerio

The compound affects the expression of mRNA:
- aacs, abca1a, abcb5, abcb6a, abcb9, abcc12, abcc2, abcc4, abhd4, acacb, acbd3, acbd7, acp6, acsf3, acsl1b, acsl6, acss2, adck2, adck5, adgrd2, adipor2, adpgk, adrb2b, afmid, afp4, agpat4, agpat5, agtrap, ak4, alas1, aldh9a1a.1, aldoca, amdhd2, angptl4, ank1a, ankrd1b, ano9a, aox5, ap3s2, apoa4b.3, arhgap29b, arhgef9a, asb13a.2, ascl1a, asic4b, aspa, atad5a, atf3, atf5b, atg4b, atosa, atp1a3a, atp2a2a, atp2a2b, atp5f1d, atp6v1ab, atp6v1b2a, atp8b2, avpr1ab, b3galnt2, b9d1, bach1b, bach1a, bbox1, bcl6b, bco2a, bicd2b, blf, bloc1s6, bmi1a, brf1a, BTBD2, bzw1b, c1ql3a, c1ql3b, ca4a, cacfd1, cad, camk1ga, camk2a, camkk1b, cavin4b, cax2, ccdc32, ccni2, ccs, cd36, cdc14b, cdc42se2, cdkn1ca, cdyl, cebp1, cebpd, cep20, cfap74, chrne, chst3a, ckmt2b, cldn7a, clul1, cmasa, cmbl, cox5aa, cox7a2a, cplane2, creg2, crfb15, crip1, crispld1a, crlf3, cspg5b, ctsbb, ctsl.1, ctu2, cubn, cuedc2, cyp1b1, cyp24a1, cyp26c1, cyp2aa11, cyp2aa12, cyp2aa3, cyp2ae1, cyp2k19, cyp2k20, cyp2k21, cyp4v2b, daam1b, dbnlb, dcun1d4, desi1a, dhdh.1, dhx32a, dipk1c, dis3, dmac2l, dpp3, dpysl4, dtx3, dusp22b, dvl2, e2f8, ebi3, eef1db, eef2kmt, ehbp1l1b, eif2b4, eif4e2, eif4ebp3l, elmod3 (PMID 25064622)
- elnb, elovl4b, eno3, epc2, epg5, ercc4, etfdh, ethe1, ets2, etv5b, exo5, ezh1, f13a1b, fabp1b.1, fabp4a, farsb, fastkd5, FAT1, fcf1, fkbp1ab, fkbp5, flcn, flot2b, flvcr2b, fntb, FOLR1, fosl2, fth1a, fxr2, g6pc3, g6pd, gadd45aa, gadd45ba, galns, gata2a, gbp, gck, gclc, gclm, gdf11, gemin8, GFRA2, ggctb, ggps1, gins1, gja9b, glb1l, gls2a, gmds, gnat1, gpat3, gpc2, gpr107, gpr137c, gpr39, gpx1a, grb7, gsdmeb, gsr, gss, gsto1, gstp1.2, gstt1b, qtman, gtf2h3, gtpbp1, gtpbp2b, gtsf1, guca1d, h1-10, hebp2, hecw2a, hemk1, hexa, heyl, higd1a, hipk3a, hist2h2l, hivep1, hmgb1a, hmgcra, hps1, hpxa, hsd17b2, hspb3, hspb6, hspb9, htatip2, ical1, igfbp1a, igfbp1b, igfn1.3, inaa, itln3, itpk1a, itpr1a, jupb, kcnk15, kctd9a, keap1a, keap1b, kifc3, klf1, klf11a, klf9, klhl24b, klhl38b, knl1, krt17, l3mbtl3, lamtor2, ldah, ldlrap1a, lepr, lgals2b, lgals9l1, loxl1, lpar2b, lrrc30a, lrrc8db, lsp1a, lypd6, lyplal1, lztfl1, maff, mag, man2b2, maoa, mapk4, mat2b, mbpa, mbpb, mc5ra, mcl1a, mcl1b, mdp1, meox2a, mep1a.1, mep1a.2, mep1ba, slc75a1, mfsd11, mfsd12a, mfsd6b, mgaa, mhc1laa, mhc1zba, mif, mov10b.1, mpz (PMID 25064622)
- ms4a17a.8, msh3, mt2, mtfr1, mthfs, mthfsd, mxra7, mybpc2a, mybpha, myl10, mylipb, naalad2, nampt1, napaa, nbn, ncana, ndufa7, nelfe, nes, nfe2l1a, nfil3-6, nfkbiab, nherf4a, ninj1, nme7, notum1b, npc1l1, npffr2a, nphp4, nprl3, npvf, nr1d1, nr1d2a, nr2e1, nrap, nrd1b, nsfb, ntsr1, nuak1a, nufip1, nupr1b, oat, oaz2b, odc1, oga, or64b4, osbpl7, osgn1, pabir2, pabpc1b, palld, pcgf5a, pck1, pcp4l1, pcyt1ab, pcyt1ba, pde6a, PDILT, pdk2a, pdk4, pdlim7, per1a, pex12, pfkfb3, pfkfb4b, pfkma, pfkmb, pgd, phf1, phf20a, phip, phka2, phkg1a, phkg1b, phlda2, phldb3, pi4k2b, pik3r3a, pip5k1bb, pir, zgc:112023, pld1b, plekhm1, plp1b, pnp4b, ppm1lb, ppm1na, ppp1r15b, ppp1r3db, prdx1, prelid3b, prkcsh, proser3, prps1b, prss16, prtga, ptger2a, pth1r, ptrh1, pvalb8, pyroxd2, rab30, rab31, rab43, rab4a, rad17, ralaa, ramp2, rap1gap2a, rasgef1ba, rbp2b, rbp3, rcan1a, rcor1, rdh12l, rereb, retreg1, rgs7bpb, rgs8, rhcgl1, rhno1, rho, rhobtb2b, rhol, riok3, rnaseh2a, rnf150b, rnf152, rnf183, robo4, rom1b, rrm2, rs1a, rspry1, rtca, rtcb, rtn2b, rtn4b, rtn4rl2a, rtn4rl2b, saga, sagb, saraf, scg2a, scg2b, scg5, sdad1, sdhda, selenom, sesn2 (PMID 25064622)
- sfxn5b, shisa9a, sid4, six4a, slc12a3, slc13a2, slc16a6b, slc1a8b, slc1a9, slc22a2, slc22a7a, slc25a15b, slc25a38a, slc25a45, slc26a3.2, slc26a5, SLC27A3, slc2a11b, slc2a11l, slc2a15b, slc2a9l2, slc60a1b, slc6a18, slc6a19a.1, slc6a20, SLX1A, smyd2a, snapc5, snrnp25, sntg2, socs1a, socs2, soul5l, sox13, spdl1, specc1lb, spon1a, sqstm1, srgn, ss18l2, st8sia2, stac3, stc1l, stk24a, stoml3a, sulf2a, sumf1, syk, synm, syt13, tcra-v54, tfr2, tifa, TLDC2, tlk2, tmeff1a, tmem108, tmem116, tmem231, tmem237b, tmem68, tmprss13a, tp53inp1, tpmt.2, traf5, trafd1, trib3, trim25l, trip6, trmt44, trpm4a, trpm6, trpv6, tsc22d3, tspan13b, tspan34a, tstd1, ttc23, tti1, ttl, ttll10, ttll11, tubb1, txlnbb, txna, txndc16, txnrd3, tyk2, ubc, ube2t, ucp1, ucp2, ugt2a4, ugt2b1, ugt5a1, ugt5a2, ulk2, vegfab, vgf, vipas39, vps41, wee1, wwc3, xgb, xirp2a, zbtb2a, zfand2a, zfand5a, zfand5b, znf217 (PMID 25064622)
- esrrgb, gdnfa, gfap, lancl1, mest, mlx, nfe2l2a, rbp4, rbpms2b, runx3, rx2, sox19b, tob1b, usp2a (PMID 20227414)
- esr1, ZP2 (PMID 12505378)
- gapdh, hsd11b2 (PMID 16872691)
- b2m (PMID 17606305)
- vtg1 (PMID 22000336)

The compound results in decreased expression of mRNA:
- a2m2e, acta1a, adob, afp4, akr1a1a, ambp, and1, and2, and4, anxa1b, apoa2, apoa4a, apoa4b.3, apoba, apoc1, apoc2, apom, aqp8a.1, arr3a, atp1b2b, atp2b1b, ba1l, bhlhe23, c8a, c8b, c8g, c9, calb2a, ces2a, ces3, cfh, cfhl1, cfhl2, cldnk, col8a2, comtd1a, crx, crybgx, ctslb, ctsll, cyp2aa1, cyp2aa2, cyp2aa3, cyp2aa4, cyp2aa7, cyp2aa8, cyp2aa9, dao.1, dao.2, dao.3, defbl1, diabloa, duox, duoxa, ecrg4a, elovl4b, eml1, enam, epd, epdl2, erlin2, evplb, fbp1b, fetub, fgfbp2b, fgg, foxq2, gnao1b, gnat1, gnb3a, gng13b, gngt1, gngt2a, gngt2b, gpx4a, grhprb, gsnb, gys2, habp2, hao1, hao2, hbaa2, he1.1, he1.2, he1.3, hemgn, hoxc13a, hp, hpda, igsf21b, ip6k2b, irf6, itih3a.1, kng1, lect2.1, lim2.2, mapkbp1, masp2, matn1, mbpa, mbpb, mia, mthfd1a, mthfd1l, ndrg1b, neurod2, neurod6a, neurod6b, nfixa, nfixb, nme2a, ntng2a, opn1lw2, opn6a, paics, pcdh8.1, pcp4l1, pim2, pkp1b, pla2g12b, plaua, plaub, plg, pou4f2, ppp1r14c, prom1b, ptprt, pygl, rbp2b, rcvrn2, rcvrna, rgrb, rhogd, rlbp1a, rom1b, rorab, rs1a, rax, samsn1a, sdr42e2, selenop2, serpina1, serpina1l, serpinb1l1, serpinb1l4, serpinc1, serpinf2b, sid4, slc39a5, sord (PMID 29458080)
- spam1, syngr1a, syt5b, tagln, tbc1d14, tcn2, tfa, tgm1l4, tmem244, tmx3a, tnxba, tulp1a, uox, vtna, vtnb, wfikkn1, zfpm2a (PMID 29458080)
- acaa2, acat1, actr8, adsl, ago4, aldob, anapc11, aph1b, apoa1b, arl8bb, arpc1b, atp1a3b, atp6v1ab, bhmt, bmal2, brd8b, cacng2b, cad, calr, cat, ccne1, cd74b, cebpd, cers2a, cfb, chchd3a, cldnb, copa, cops4, cp, crsp7, csnk2a1, ctsh, cygb1, cyp2ad2, dap, desma, dhx16, dmrt2a, emc2, eomesa, ephb4b, esd, exo1, fabp10a, fabp7a, fam50a, fbln1, fgb, flt4, foxp2, frzb, gapdh, gars1, glra1, glud1a, gng12a, gtpbp4, hbaa1, hdlbpa, hhex, hip1, hnrnpm, hoxb2a, hoxc8a, ift52, igf1rb, igf2b, kcnk5a, khdrbs1b, ldhba, lgmn, lpla, lrp1ab, mab21l2, magi1b, manf, map2k6, mdh1aa, mdka, meis2b, mgat5, mknk2a, myo7aa, nabp1a, nars1, ncbp2, ncoa2, ndr1, ndufaf5, nle1, notch1a, nr2f1a, nr5a1a, nsfa, nudcd3, nup58, olfm1b, or70a4, osbpl9, pax7b, pck1, pcmt1, pdia4, pes1, pgam1a, plp1b, pou5f3, ppp1r26, ppp3cb, psen1, psmd13, ptpa, ptpn4a, ptprfa, rab11a, rab22a, rer1, rpl35, scarb2a, sec61g, selenop, selenot1a, septin7a, sms, sp5l, strn3, suclg1, suco, sumo2b, tdo2a, tenm3, terf2, tfdp1a, tmod4, tnfrsfa, TOMM20, tp53, tph1a, tpi1a, ubb, ube2g1b, valopa, wdr1, xbp1, xpo6, xrcc5, zp3b (PMID 20227414)
- actb1, amy2a, apoeb, aspscr1, atad3, atp1a1a.4, atp1b1a, bco1, bhlhe40, bmp7a, cd74b, cd74a, cdh17, cebp1, cel.2, cfl1, ciapin1, cldn15la, cntn2, cth, fabp2, FBP1, gnai1, hoxb9a, id2a, igfbp1a, ins, krt4, l1camb, ldha, maea, MBL, mhc1uba, mhc1zaa, mhc2dab, mitfb, mrpl22, msmo1, npc2.1, nvl, or70a2, pah, PAX7, pls1, prpf40a, psmb9a, ptk2aa, rbp2a, s1pr1, shmt1, slc34a2a, slc3a2a, snap25a, tbx4, tefa, twsg1b, tyro3, ube2a, wnt10a (PMID 17606305)
- b4galt7, birc5a, cav1, cbx1a, ccn2a, cuedc2, dag1, gjc4a.1, gmnn, gna13a, gpx4b, hdac3, id2a, ktn1, lgals2a, mbd1b, nelfcd, nudt5, psme3, rpl36, sbds, sec22a, sri, tdh, tm9sf4, utp11 (PMID 17475347)
- adh5, angptl3, apoa1a, bco2l, ccng2, cyp1a, dhrs9, dio1, dio2, echs1, hnf4a, hsd3b1, igf2a, igfbp2a, LIPA, mcl1b, prox1a, ptgdsb.1, ptmaa, rdh1, rxrba, shbg, ttpa (PMID 16872691)
- ar, esr1, hsd17b3 (PMID 22721600)
- amh, dmrt1 (PMID 17937319)
- ercc2, ercc4 (PMID 17662478)
- pklr, tcap (PMID 25064622)

The compound results in increased expression of mRNA:
- abcb5, abraa, adkb, afap1l1b, gpat3, alox5b.3, atoh7, bmb, c6.2, casp8, cbx7a, ccng1, cdkn1a, cep152, clu, copb2, creb3l4, CRP, crp3, ctsl.1, cyp1a, cyp1b1, cyp26a1, cyp26c1, desi1a, dhrs13l1, dusp23b, e2f7, e2f8, entpd3, fads2, fip1l1a, flnca, fn1b, fosab, fosl2, ghrh, gja5a, hif1al, hmgcra, hsp90aa1.1, hspb11, igfbp1a, il6st, insig1, irg1l, isg20, klhdc10, lin28ab, lnx1, lyrm1, lyve1a, med15, meis3, mmp2, mmp9, ms4a17a.1, ms4a17a.3, nmrk2, oaz2b, otogl, parp3, pax1a, pax3a, phlda2, phlda3, pik3r3a, prdx1, ptgdsb.1, ptgdsb.2, rhbg, rhcga, rps27.2, scd, sec22ba, slc16a6b, slc16a9b, slc60a1b, sqor, ssh2b, sst2, stat3, stk35, stmn4, stmn4l, sult2st1, tcap, tgm2l, tmem39a, tnni2b.2, tp53, tpmt.1, ttpa, vrk2, wdr76, znf367 (PMID 29458080)
- acvrl1, adcyap1b, alcama, bbs2, bmpr1ba, cd81a, cd99l2, celf1, celf3a, cldnf, cmlc1, ctbp2a, cyp11a1.1, cyp2k6, dap, eef1a1l1, efna5b, EPHA2, ephb4a, ephb4b, esr1, fabp3, fabp7a, fbln1, fth1a, gja1b, gja3, gng3, gpr173, gsk3ab, H3F3A, hk2, hoxa9a, hoxb5b, hoxb8b, hoxc4a, hoxd10a, hoxd11a, hspa8, igf2bp3, invs, irx3a, jag2b, jmjd6, kif1b, lancl1, lman2la, mak16, map2k4a, mapk1, mapk3, mapk8b, mdm2, mtf1, mtr, myo7aa, naca, NEO1, notch2, nots, npy8br, olfm2a, or42c1, pax6a, plp1a, pou5f3, psenen, ptmaa, ptpn1, pycard, rbp3, rbp4, rhoq, smad2, SMAD4, sms, sox19a, sox9b, spon1a, spon2a, stom, tcf7l2, tpt1, tenm3, tlx3b, tncb, tnfrsfa, ube4b, ventx, xbp1 (PMID 17606305)
- adss2l, blnk, celf2, chico, chmp2bb, cry3a, ddx39aa, dync1h1, dynlrb1, eif3d, exoc6, fzd8a, fzd9b, get1, gja8b, guk1b, hic2, lft1, lmo4a, mab21l1, msx1a, ndufa8, nifk, nnt, orc5, p2rx5, pelo, phf5a, piwil1, pleca, pls3, prkcea, psmd8, ptprb, rcan2, sim1a, spoplb, taf5, ZP2 (PMID 20227414)
- add1, aifm1, cct4, cpb1, crygm4, csnk1a1, ddx4, hnrnpa1b, krcp, lmnb1, mdh1b, mxc, mycbp2, ndrg1a, nol10, orc3, pald1a, pitrm1, rps3, rybpa, serf2b, sfpq, skap2, srrt, thy1, tln1, tuba7l, tuba8l4, ubl7b, usp5, wdr21 (PMID 17475347)
- cdkn1bb, cdkn3, cyp51a1, dhcr7, egln3, hmgcs1, igfbp1a, mdm4, msmo1, rdh10b, wars1 (PMID 16872691)
- aifm4, impdh1b (PMID 25064622)
- vtg1, vtg3 (PMID 12505378)
- cyp19a1b (PMID 11555854)
- lss (PMID 24992288)

The compound results in increased expression of protein:
- aco1, atic, c6ast3, cct2, cct5, cct8, dpydb, eef2b, eif4a1a, eif5a, ephx2, fabp7a, hdlbpa, hspa4b, hspa5, hspa8, kars1, p4hb, pabpc1a, pgm1, pklr, rcn3, rps12, rpsa, sars1, septin2, serpinb1, ssr4, taldo1, tcp1, tpt1, ubqln4, usp14, vtg1, vtg2, wars1, yars1 (PMID 20227414)
- inhbab, lhcgr (PMID 23851042)
- cyp19a1b (PMID 28728110)

The compound results in decreased expression of protein:
- aldh2.2, aldh4a1, aldh6a1, amy2a, anxa4, apoa1a, apoa2, cmlc1, cox5aa, cpb1, crp3, ctsd, eno3, fah, gpd1b, gpx1a, haao, HPD, hspa9, ivd, krt18a.1, krt8, lcp1, msna, myl7, oxct1b, pah, pcxb, ppa1b, prdx2, rbp2b, suclg2, tfa, tpm3, tpm4a (PMID 20227414)

The compound results in increased activity of protein:
- esr1, ESR2 (PMID 12387416)
- esr2a, esr2b (PMID 22045033)
- acox1 (PMID 16002344)

The compound affects the expression of protein:
- fabp3, hgd, hmgcs1, pmt, vcp (PMID 20227414)

The compound results in decreased methylation of promoter:
- cyp19a1b, ddx4 (PMID 26712470)
- vtg1 (PMID 20346522)

Interactions in context:
- the compound inhibits the reaction [[6-fluorotestosterone co-treated with Norgestrel] binds to and results in increased activity of AR protein] (PMID 33049310)
- [4-tert-octylphenol co-treated with the compound co-treated with bisphenol A co-treated with Estrone] results in increased expression of CYP19A1B mRNA (PMID 23721851)
- [the compound co-treated with Estradiol co-treated with Estrone] results in increased expression of CYP19A1B mRNA (PMID 23721851)
- [the compound co-treated with Levonorgestrel] results in increased expression of CYP19A1B mRNA (PMID 27491593)
- the compound binds to and results in increased activity of ESR1 protein (PMID 33049310)
- the compound binds to and results in increased activity of ESR2A protein (PMID 33049310)
- the compound binds to and results in increased activity of ESR2B protein (PMID 33049310)
- [SULT1ST2 protein co-treated with Phosphoadenosine Phosphosulfate] affects the sulfation of the compound (PMID 12943655)

Effects on cell and tissue processes:
- the compound affects blood circulation, in Embryonic Structures, Blood (PMID 24992288)
- the compound affects blood coagulation, in Embryonic Structures, Blood (PMID 24992288)
- the compound affects locomotory behavior (PMID 29078070)
- ESR1 protein promotes the reaction [the compound results in increased positive regulation of intracellular estrogen receptor signaling pathway], in Fetal Heart (PMID 29738667)
- ESR1 protein promotes the reaction [the compound results in increased positive regulation of intracellular estrogen receptor signaling pathway], in Liver (PMID 29738667)
- ESR1 protein promotes the reaction [the compound results in increased positive regulation of intracellular estrogen receptor signaling pathway], in Torso, Muscles (PMID 29738667)
- the compound results in increased positive regulation of intracellular estrogen receptor signaling pathway, in Fetal Heart (PMID 29738667)
- the compound results in increased positive regulation of intracellular estrogen receptor signaling pathway, in Liver (PMID 29738667)
- the compound results in increased positive regulation of intracellular estrogen receptor signaling pathway, in Tail, Somites (PMID 29738667)
- the compound results in increased positive regulation of intracellular estrogen receptor signaling pathway, in Torso, Muscles (PMID 29738667)

Compound: Ethinyl Estradiol (MeSH D004997)
